Bordbar2011_TissueSpecific-Hepatocyte_MetabolicNetwork (BioModels MODEL1111070001): Galactose Metabolism
Organism: Homo sapiens
3 reactions and 7 genes.

reaction | equation | compartment | EC | gene rule | PMID
galactokinase | ATP + D-Galactose -> ADP + alpha-D-Galactose 1-phosphate + H+ | cytoplasm | - | NM_000154.1 or NM_002044.2 or NM_001001556.1 | -
UDPglucose--hexose-1-phosphate uridylyltransferase | alpha-D-Galactose 1-phosphate + UDPglucose <-> D-Glucose 1-phosphate + UDPgalactose | cytoplasm | 2.7.7.12 | NM_000155.2 | -
UDPglucose 4-epimerase | UDPglucose <-> UDPgalactose | cytoplasm | 5.1.3.2 | NM_000403.3 or NM_001008216.1 or NM_001127621.1 | -

Genes: NM_000154.1, NM_002044.2, NM_001001556.1, NM_000403.3, NM_001008216.1, NM_001127621.1, NM_000155.2